MNXR110092: dolichyl-P-Man:Man5GlcNAc2-PP-dolichol alpha-1,3-mannosyltransferase

Reaction: dolichyl phosphate + G10595 = G00006 + dolichyl beta-D-mannosyl phosphate
Not balanced or not checked.
EC numbers: 2.4.1.258 (dolichyl-P-Man:Man5GlcNAc2-PP-dolichol alpha-1,3-mannosyltransferase)

The same reaction in each source database:
- KEGG R06258: Dolichyl phosphate D-mannose + G00006 <=> Dolichyl phosphate + G10595
